Palmitoyltransferase ZDHHC6 (gene ZDHHC6, UniProt Q9H6R6, HMDBP12030, locus 10q25.2); also called Transmembrane protein H4, Zinc finger DHHC domain-containing protein 6, Zinc finger protein 376, DHHC-6

Organism: Homo sapiens
EC: 2.3.1.225, 2.3.1.-
Specific function: Palmitoylates calnexin (CALX), which is required for its association with the ribosome-translocon complex and efficient folding of glycosylated proteins.

Reactions:
Palmityl-CoA +protein-cysteine = S-palmitoyl protein+ Coenzyme A + protein-cysteine = S-palmitoyl protein (experimental data)

Associated metabolites:
Palmityl-CoA; Coenzyme A

Gene Ontology:
Cellular component: integral to membrane; endoplasmic reticulum membrane
Molecular function: metal ion binding; zinc ion binding; transferase activity, transferring acyl groups